sphing-4-enine(in) + ATP + H2O = sphing-4-enine(out) + ADP + phosphate + H(+)
Rhea reaction RHEA:38683

Left side:
- sphing-4-enine [sphingosine(1+)] (inside): CHEBI:57756; formula C18H38NO2, charge 1; SMILES CCCCCCCCCCCCC/C=C/[C@@H](O)[C@@H]([NH3+])CO
- ATP [ATP(4−)]: CHEBI:30616; formula C10H12N5O13P3, charge -4; SMILES Nc1ncnc2c1ncn2[C@@H]1O[C@H](COP(=O)([O-])OP(=O)([O-])OP(=O)([O-])[O-])[C@@H](O)[C@H]1O
- H2O [water]: CHEBI:15377; formula H2O, charge 0; SMILES O
Right side:
- sphing-4-enine [sphingosine(1+)] (outside): CHEBI:57756; formula C18H38NO2, charge 1; SMILES CCCCCCCCCCCCC/C=C/[C@@H](O)[C@@H]([NH3+])CO
- ADP [ADP(3−)]: CHEBI:456216; formula C10H12N5O10P2, charge -3; SMILES Nc1ncnc2c1ncn2[C@@H]1O[C@H](COP(=O)([O-])OP(=O)([O-])[O-])[C@@H](O)[C@H]1O
- phosphate [hydrogenphosphate]: CHEBI:43474; formula HO4P, charge -2; SMILES O=P([O-])([O-])O
- H(+) [hydron]: CHEBI:15378; formula H, charge 1; SMILES [H+]
Reaction SMILES (left to right): CCCCCCCCCCCCC/C=C/[C@@H](O)[C@@H]([NH3+])CO.NC1=NC=NC2=C1N=CN2[C@@H]1O[C@H](COP(=O)([O-])OP(=O)([O-])OP(=O)([O-])[O-])[C@@H](O)[C@H]1O.[H]O[H]>>CCCCCCCCCCCCC/C=C/[C@@H](O)[C@@H]([NH3+])CO.NC1=NC=NC2=C1N=CN2[C@@H]1O[C@H](COP(=O)([O-])OP(=O)([O-])[O-])[C@@H](O)[C@H]1O.O=P([O-])([O-])O.[H+]
Status: approved, transport across a membrane, chemically balanced.

Literature: PMID:12034738
